Pathway figure: RNA sensing and regulatory roles of NLRs
Paper: Distinct and Orchestrated Functions of RNA Sensors in Innate Immunity. GuanQun Liu, et al. Immunity. ;53(1):26-42. PMC7367493, F2
Automatic matches of the figure's words to Homo sapiens gene names (unchecked): NLRX1, NLRC5, TUFM, ATG5, ATG12, ATG16L1, RNF125, TRIM25, NLRP12, MAVS, NOD2, NLRP14, NLRP6, DHX15, IRF3, IL1B, NLRP3, DHX9, NLRP9, GSDMD

Caption: NLRs have been shown to sense viral RNA and trigger type I IFN-and/or inflammasome-dependent host responses, or they regulate other innate sensing pathways such as the RLR pathway. Of note, NLR proteins are expressed and/or function in a highly cell-type-specific or tissue-specific manner, which is not illustrated for simplicity. NOD2 recognizes the ssRNA genome of RSV and mounts MAVS-dependent antiviral responses in hematopoietic and non-hematopoietic cells. NLRP6, in complex with the DEAH-box RNA helicase DHX15, binds viral dsRNA from EMCV and induces MAVS-dependent type I IFN responses in intestinal epithelial cells. Another intestinally-expressed NLR member, NLRP9b, when complexed with DHX9, senses short dsRNA from rotavirus and triggers ASC-and caspase 1-mediated IL-18 production. Additionally, the NLRP9b-DHX9 complex activates caspase-1-dependent pyroptosis through gasdermin D (GSDMD). NLRP12 attenuates RIG-I signaling by counteracting the TRIM25-mediated K63-linked ubiquitination of RIG-I. Moreover, NLRP12 promotes RNF125-mediated K48-linked ubiquitination of RIG-I, which leads to its proteasomal degradation. NLRX1 prevents the RLR-MAVS interaction and also recruits hnRNPE2 to induce MAVS degradation. Furthermore, NLRX1 interacts with TUFM, which promotes autophagy via ATG5, ATG12 and ATG16L1, thereby dampening RLR signaling. NLRP3 interacts with MAVS, and the mitochondrial positioning of NLRP3 promotes inflammasome activation and IL-1β production. NLRC5 and NLRP14 negatively regulate RLR signaling by targeting IKK-mediated and TBK1-mediated innate immune responses, respectively. NLRC5 also binds directly to RLRs and thereby blocks IRF3-dependent cytokine induction. NLRs that promote cytokine responses are shown in green; those that dampen cytokine induction are indicated in red.
